Working model for Eph receptor function in tumor promotion and tumor suppression
Eph receptors in breast cancer: roles in tumor promotion and tumor suppression. David Vaught, et al. Breast Cancer Res. 2008;10(6):217-217. PMC2656900, F1

Working model for Eph receptor function in tumor promotion and tumor suppression. In normal cells, engagement of Eph receptors with ephrins on adjacent cells in trans induces receptor forward signaling, leading to inhibition of Ras/mitogen-activated protein kinase (MAPK) activity, or suppression of Crk activation via Abl kinase activity, and tumor suppression. In tumor cells, disruption of cell-cell junctions inhibits Eph receptor interaction with endogenous ephrins in trans. In addition, Eph receptors are often upregulated whereas ephrins are downregulated. Crosstalk between Eph receptors and other receptor tyrosine kinases such as ErbB2 and epidermal growth factor receptor (EGFR) results in increased activity of the Ras-MAPK pathway and the RhoA GTPase, and enhanced tumor malignancy.

Candidate Homo sapiens genes, from OCR of the figure and alias matching: ERBB2, EGFR, RHOA
